arsenite
Cricetulus griseus, Comparative Toxicogenomics Database, MeSH C015001

Arsenite results in increased phosphorylation of protein:
- EIF4E (PMID 9545260)

Arsenite results in decreased phosphorylation of protein:
- EIF4EBP1 (PMID 12071973)

Arsenite results in increased activity of protein:
- MAPKAPK2 (PMID 12071973)

Arsenite results in increased expression of:
- SOD1 (PMID 27470698)

Interactions in context:
- CAT protein affects the susceptibility to arsenite (PMID 9231701)
- arsenite affects the reaction [EIF4G1 protein binds to EIF4E protein] (PMID 12071973)
- arsenite promotes the reaction [EIF4EBP1 protein binds to EIF4E protein] (PMID 12071973)
- [arsenite results in decreased phosphorylation of EIF4EBP1 protein] promotes the reaction [EIF4EBP1 protein binds to EIF4E protein] (PMID 12071973)
- SB 203580 inhibits the reaction [arsenite results in increased phosphorylation of EIF4E protein] (PMID 9545260)
- ERCC2 protein affects the susceptibility to arsenite (PMID 18602460)
- ERCC2 protein inhibits the reaction [arsenite results in increased abundance of Hydrogen Peroxide] (PMID 18602460)
- FAU protein results in decreased susceptibility to arsenite (PMID 10069470)
- SB 203580 inhibits the reaction [arsenite results in increased activity of MAPKAPK2 protein] (PMID 12071973)
- Azacitidine affects the reaction [arsenite results in increased expression of SOD1] (PMID 27470698)
- SRRT protein results in decreased susceptibility to arsenite (PMID 10069470)

Effects on cell and tissue processes:
- arsenite results in increased activation of protein kinase C activity, in CHO Cells (PMID 9057100)
- 1-(5-Isoquinolinesulfonyl)-2-Methylpiperazine inhibits the reaction [arsenite results in increased micronucleus organization], in CHO Cells (PMID 9057100)
- arsenite results in increased micronucleus organization, in CHO Cells (PMID 9057100)
- Calcimycin promotes the reaction [arsenite results in increased micronucleus organization], in CHO Cells (PMID 9057100)
- [Quin2 binds to Calcium] inhibits the reaction [arsenite results in increased micronucleus organization], in CHO Cells (PMID 9057100)
- Tetradecanoylphorbol Acetate promotes the reaction [arsenite results in increased micronucleus organization], in CHO Cells (PMID 9057100)
- Verapamil promotes the reaction [arsenite results in increased micronucleus organization], in CHO Cells (PMID 9057100)
- arsenite results in increased positive regulation of cytosolic calcium ion concentration, in CHO Cells (PMID 9057100)
- arsenite results in increased positive regulation of reactive oxygen species biosynthetic process, in Lung, Fibroblasts, Cell Line (PMID 27470698)
- arsenite affects positive regulation of telomerase activity, in Lung, Fibroblasts, Cell Line (PMID 27470698)
